MNXR186260: reaction in the MetaNetX namespace

Reaction: zealexin A3 (MNXM22482) = zealexin C3 (MNXM819026)
Not balanced or not checked.
Compounds:
- zealexin A3 (MNXM22482; metacycM:CPD-13571), C15H21O3, charge -1, SMILES CC1(C)CCC=C([C@@H]2CC=C(C(=O)[O-])CC2)[C@H]1O
- zealexin C3 (MNXM819026; metacycM:CPD-21269), C15H17O3, charge -1, SMILES CC1(C)CCC=C(C2=CC=C(C(=O)[O-])C=C2)[C@H]1O

The same reaction in each source database:
- MetaCyc RXN-19640: zealexin A3 => zealexin C3
- ModelSEED rxn45363: -4-(6-hydroxy-5,5-dimethylcyclohex-1-en-1-yl)cyclohex-1-ene-1-carboxylic acid = 4 H+ + zealexin C3
